superpathway of photosynthetic hydrogen production (MetaCyc pathway; reactions matched in BKMS-react)

- NADH:ubiquinone reductase (H+-translocating) (EC 7.1.1.2) [Homo sapiens NDUFS1, NDUFS2, NDUFS3, NDUFS7, NDUFS8, NDUFV1, NDUFV2, MT-ND1, MT-ND2, MT-ND3, MT-ND4L, MT-ND4; Mus musculus Ndufs1, Ndufs2, Ndufs3, Ndufs7, Ndufs8, Ndufv1, Ndufv2, Mtnd1, mt-Nd2, mt-Nd3, Mtnd4l, Mtnd4; Arabidopsis thaliana At1g79010, At1g16700, EMB1467, NAD7, NAD9, At5g11770, At5g08530, At4g02580, ND1, ND2, ND3, ND4L; Bacillus subtilis subsp. subtilis str. 168 ahpF]; NAD(P)H dehydrogenase (quinone) (EC 1.6.5.2) [Homo sapiens NQO1; Mus musculus Nqo1; Escherichia coli K-12 chrR, kefF, kefG, nfsB, wrbA, qorB; Arabidopsis thaliana FQR1, At4g27270, At4g36750, At5g58800, NQR]: NADH + plastoquinone = NAD+ + plastoquinol
   note: natural substrates
   ids: MetaCyc RXN-12303_WOP,RXN1YI0-16; BRENDA BS389348
- NAD(P)H dehydrogenase (quinone) (EC 1.6.5.2) [Homo sapiens NQO1; Mus musculus Nqo1; Escherichia coli K-12 chrR, kefF, kefG, nfsB, wrbA, qorB; Arabidopsis thaliana FQR1, At4g27270, At4g36750, At5g58800, NQR]: plastoquinone + NADPH + H+ = plastoquinol + NADP+
   note: natural substrates
   ids: MetaCyc RXN-12303
Gene names in square brackets are Swiss-Prot proteins with that EC number.